Type: chemical
Organism: Homo sapiens

Targets:
1. [this chemical] down-regulates the activity of ARFGAP1 by chemical inhibition. PMID 17460038
2. [this chemical] down-regulates the activity of ARFGAP3 by chemical inhibition. PMID 26152429

Regulator: (2S)-2-[[2-(2,3-dihydro-1H-inden-5-yloxy)-9-[(4-phenylphenyl)methyl]-6-purinyl]amino]-3-phenyl-1-propanol
Identifier: CHEBI:94469